Pathway: D-alanine degradation
Organism: Mesorhizobium japonicum (strain LMG 29417 / CECT 9101 / MAFF 303099) (Mesorhizobium loti (strain MAFF 303099))

Class: Amino-acid degradation

Sub-pathway: NH(3) and pyruvate from D-alanine
Step 1 of 1: D-amino acid dehydrogenase 1, gene dadA1 (mll3992), UniProt Q98F08, EC 1.4.99.-
  a D-alpha-amino acid + A + H2O = a 2-oxocarboxylate + AH2 + NH4(+) [RHEA:18125]
  Cofactors: FAD
  Function: Oxidative deamination of D-amino acids.
